Reaction: Erythropoietin [side 1] = Erythropoietin [side 2]
Mass and charge balanced. Transport between compartments.

The same reaction in each source database:
- BiGG: Epo[g] [model boundary] = Epo[g] [Golgi]

Names: DM epo

Source identifiers: BiGG DM_epo_g
MetaNetX MNXR142762
